Pathway: AMP biosynthesis via salvage pathway
Organism: Streptococcus pneumoniae (strain Taiwan19F-14)

Class: Purine metabolism

Sub-pathway: AMP from ADP
Step 1 of 1: Adenylate kinase, gene adk (SPT_0277), UniProt C1CPA9, EC 2.7.4.3
  AMP + ATP = 2 ADP [RHEA:12973]
  Location: Cytoplasm
  Evidence for the pathway: by sequence model

Sub-pathway: AMP from adenine
Step 1 of 1: Adenine phosphoribosyltransferase, gene apt (SPT_1517), UniProt C1CSJ8, EC 2.4.2.7
  AMP + diphosphate = 5-phospho-alpha-D-ribose 1-diphosphate + adenine [RHEA:16609]
  Location: Cytoplasm
  Function: Catalyzes a salvage reaction resulting in the formation of AMP, that is energically less costly than de novo synthesis.
  Evidence for the pathway: by sequence model
